Organism: Mus musculus

Receptors in cell-cell communication lists:
1. Cd48 (CD48 antigen): listed by Baccin 2020; membrane ligand; curators' verdict: correct; PMID 21576698

Ligand: Cd244
Protein name: Natural killer cell receptor 2B4